L-leucine biosynthesis in Thermotoga petrophila (strain ATCC BAA-488 / DSM 13995 / JCM 10881 / RKU-1)

Class: Amino-acid biosynthesis

Sub-pathway: L-leucine from 3-methyl-2-oxobutanoate
Step 1 of 4: 2-isopropylmalate synthase, gene leuA (Tpet_0367), UniProt A5IJM2, EC 2.3.3.13
  3-methyl-2-oxobutanoate + acetyl-CoA + H2O = (2S)-2-isopropylmalate + CoA + H(+) [RHEA:21524]
  Cofactors: Mn(2+)
  Location: Cytoplasm
  Function: Catalyzes the condensation of the acetyl group of acetyl-CoA with 3-methyl-2-oxobutanoate (2-ketoisovalerate) to form 3-carboxy-3-hydroxy-4-methylpentanoate (2-isopropylmalate).
  Evidence for the pathway: by sequence model
